Causal activity model. Organism: Mus musculus.

1. activity of Slco1b2 [PMID 24755470]
   is causally upstream of or within step 2 (xenobiotic transport) [PMID 24755470]
2. xenobiotic transport
   occurs in: liver [PMID 24755470]
3. activity of Slco1b2 [PMID 24755470]
   is causally upstream of or within xenobiotic transmembrane transport [PMID 24755470]

Gene products: Slco1b2

Model: Slco1b2 mouse PMID:24755470